Organism: Homo sapiens
Source: CancerGeneCensus, translocation partner

Members (4):
- ASPSCR1, NONO, PRCC, SFPQ

Category: TFE3